URM1 (Homo sapiens): relations recorded in HumanCyc
The pairs below are inferred automatically from reactions and complexes. Any citations are for those, not for the pair itself.

URM1 has its state changed by CTU1 [PMID 19017811, 19151091]; CTU2 [PMID 19017811, 19151091]; MOCS3 [PMID 22453920].